A compound

[Properties]
  Formula: C29H38N2O4
  Exact mass: 478.2832
  Mol weight: 478.623

This compound is Dehydroemetine.
KEGG compound C07996

[Comment]
  Same as: D00828

[Cross-references]
  CAS: 4914-30-1
  PubChem: 10197
  ChEBI: 149634
  NIKKAJI: J8.784J
